RAS, an intracellular G protein, is phosphorylated, leading to activation of RAF (depicted as BRAF)
Signaling Mechanisms in Neuroendocrine Tumors as Targets for Therapy. Barbara Zarebczan, et al. Endocrinol Metab Clin North Am. ;39(4):801-810. PMC3011942, F3

RAS, an intracellular G protein, is phosphorylated, leading to activation of RAF (depicted as BRAF). Once RAF is activated it in turn phosphorylates mitogen-activated protein kinase (MEK) which in turn phosphorylates and activates the extracellular signal-regulated kinase (ERK). Once activated, ERK phosphorylates cytoplasmic proteins and translocates into the nucleus, where it regulates transcription of genes involved in cell differentiation, proliferation, and survival.Reprinted with permission from: Houben R, Michel B, Vetter-Kauczok C, et al. Absence of classical MAP kinase pathway signalling in Merkel cell carcinoma. J Invest Dermatol 2006;126(5):1135–1142.
